RPN4 regulon (part 5 of 5)
Saccharomyces cerevisiae S288c, YEASTRACT+

Systematic name: YDL020C
Product: stress-regulated transcription factor RPN4
Targets: 6216 genes: 267 with DNA binding evidence, 6208 with expression evidence, 259 with both
Sign: positive means that the factor raises the gene's expression

GDE1, CQD1, YPL108W, FMP30, YPL102C, INA17, MGR2, PNG1, EEB1, SEC62, NOG1, RPS6A, ELP3, SEC16, BRO1, SEN54, RPS9A, YPL080C, RPL21B, YPL077C, GPI2, YPL073C, MUK1, YPL068C, HTC1,
CWC27, ALD6, GRX5, SUR1, LCL1, LGE1, OAZ1, MNN9, DIG1, VPS16, YPL044C, NOP4, SSN3, MRX11, EGD1, PMA2, SRL4, PHO85, ERG10, SMA1, SKS1, MET12, RAD1, VTC3, CTF19,
SWI1, HST2, CIP1, MRPS16, RRP12, TAF3, CHL1, TFC8, NCR1, LSP1, HAT1, PDH1, YPR002C-A, AIM45, HAL1, ICL2, HAA1, SUT2, RPA135, MRX21, CMR3, TIF6, RLF2, MCM4, ATP20,
AGC1, SDD4, CCL1, ATH1, APL4, NTO1, HTS1, ARP7, GLN1, PUF2, YPR044C, THP3, YPR050C, MAK3, YPR053C, TFB4, YMC1, ARO7, FCY1, YPR064W, UBA3, ISA2, HOS1, SPE3, YPR071W,
NOT5, YPR074W-A, YPR078C, MRL1, TEF1, DIB1, SUA7, YPR089W, NVJ2, RDS3, SYT1, YPR096C, LEC1, TMH18, YPR099C, SNT309, RPL11A, PRE2, FHL1, COG4, ISR1, RPN7, GLD1, DBF20, PIS1,
CLB2, YPR123C, CTR1, YLH47, YPR126C, SCD6, YPR130C, NAT3, SPN1, CTF4, RRP9, LOA1, RRP15, NOC4, NCE102, YPR150W, NCA2, TDA6, CUR1, SGV1, ORC4, TIF3, RHO1, JIP5, YPR170C,
VPS4, YPR177C, AOS1, SEC23, RPO26, MLC2, RPC82, QCR2, AQY1, HPA2, OPT2, YPR195C, SGE1, ARR1, ARR3, YPR202W, Q0032, COX1, AI1, AI2, AI3, AI4, AI5_ALPHA, ATP8, COB,
BI3, BI4, OLI1, VAR1, Q0142, Q0144, Q0182, COX2, COX3, Q0297, BDH2, ECM1, CNE1, YAL056C-A, FLC2, SPC72, YAL045C, BOL1, GCV3, PTA1, YAL042C-A, ERV46, CDC24, CLN3, RBG1,
FUN12, YAL034C-B, GIP4, FRT2, MAK16, LTE1, LDS1, TPD3, SYN8, SWC3, MDM10, FUN14, ERP2, YAL004W, NUP60, ERP1, SEN34, BUD14, ADE1, CDC15, DFP1, KTD1, DFP2, MST28, SWH1,
YAR053W, YAR060C, YAR066W, YAR070C, PHO11, IMD1, YAR075W, YBL113C, YBL112C, YBL111C, YBL109W, YBL107W-A, SEA4, RTG3, YBL100C, BNA4, MRX3, SCS22, MAP2, AVT5, TEL1, RPL23A, BOI1, ALG3, YBL081W,
PET112, ATG8, YBL077W, AAR2, YBL073W, RPS8A, KTI11, YBL070C, YBL065W, PRX1, YBL062W, SKT5, YEL1, IAI11, PTH2, PTC3, SAS3, SEC17, MOH1, RRT1, PSY4, ERD2, URA7, MRPL16, APL3,
YBL036C, HEK2, YBL029C-A, YBL029W, YBL028C, RPL19B, RFT1, APN2, POP8, PEP1, FMT1, YBL012C, ALK2, HIR1, UTP20, HTA2, HTB2, NTH2, RER2, COQ1, GPI18, RCR1, HHT1, IPP1, YBR012C,
YBR013C, MNN2, KAP104, GAL7, GAL10, GAL1, FUR4, SCO2, OLA1, YBR027C, YBR032W, PDX3, FAT1, QDR3, ZTA1, FMP23, RPS11B, REB1, YBR051W, YBR053C, YRO2, PRP6, MRX18, ORC2, YBR062C,
CNM1, YBR064W, ECM2, NRG2, TAT1, YBR071W, HSP26, ECM33, SPT7, MIS1, RPL19A, AAC3, KHA1, ALY2, ARP4, SCP160, PRY1, PRY3, NET1, UTP18, YHC3, IKS1, ZAP1, IRC8, UBX6,
RTT101, AIM22, SDH9, YJL043W, NUP192, LOH1, MAD2, ECM19, YPR204W, YBR219C, YBL005W-B, YDR034C-C, YDR098C-A, YDR170W-A, CSH1, YDR261C-C, YER160C, YEL076C, YER053C-A, YER137C-A, YER159C-A, YGR027W-B, YGR038C-B, YAR010C, YGR109W-B,
YGR109W-A, YGR161C-C, YHL009W-B, YHL009W-A, YIL171W, YIL080W, YIL082W-A, YJR027W, YLR035C-A, YLR227W-A, YLR256W-A, YMR045C, GIP2, YNL284C-B, YOL103W-B, YOL103W-A, MIP6, YOR142W-B, YOR142W-A, YOR192C-A, YOR343W-B, YOR343W-A, YRF1-8, YPL060C-A, YPR137C-A,
YBR012W-A, YBL101W-A, AAP1, YBR012W-B, YCL020W, YDR210C-D, YDR261W-A, YGR161W-B, YHR214C-B, YLR410W-B, YMR046C, YMR051C, YIL082W, YLR434C

Microarray analysis - WT vs TF Deletion (indirect evidence; Salin 2008, PMID 18627600). Strain BY4742. Condition: Grown in YPD medium at 30 ºC to and A600 of 0.5. Sodium selenite (1 mM) treatment for 80 min. Transcription factor gene deletion. Genes positively regulated (1482):
YAL064W, PHO5, PBY1, RXT2, YBR096W, VPS15, YBR099C, IML3, YBR116C, MRPL36, TPS1, VMA2, ATG14, CKS1, ATG42, ARA1, RPB5, TYR1, POP7, YBR178W, YPC1, RPS9B, RPL21A, AIM4, MSI1,
YBR197C, DER1, MCM7, FTH1, AME1, TDP1, MCX1, OM14, DAD3, ARC40, AAG1, THI2, YBR242W, SPO23, MRPS5, SHG1, YPT10, SDH8, BIT2, UBX7, SAF1, SSH1, YBR284W, SNF5, PCA1,
MAL33, MAL32, YCL068C, HMLALPHA2, KAR4, SPB1, MGR1, GLK1, GID7, GRX1, GBP2, STP22, YCL002C, CDC10, SAT4, PGK1, POL4, MAK32, YCR022C, SLM5, PMP1, FEN2, RPS14A, ELO2, TAF2,
RRT12, RSC6, THR4, PWP2, TAH1, ATG15, CPR4, RSA4, SSK22, CSM1, YCR101C, YCR102C, HXT15, THI13, AIM6, MFG1, YDL228C, WHI4, HBT1, SHR3, RTN2, ACK1, MGT1, ASF2, RPL35A,
UFD2, YDL185C-A, VMA1, RPL41A, AIT1, DLD1, GLT1, NRP1, YDL159W-A, YDL158C, RPN5, COP1, RGT2, ARF2, CDC53, CDC48, SNA4, HEM25, CYK3, IWR1, YDL109C, DUN1, RPN6, NUR1, RPL13A,
MRK1, MDH3, BRE1, YET3, YDL071C, BDF2, UBC9, STP4, SIR2, YDL041W, BSC1, YDL032W, DBP10, PRP9, MPS1, GPM2, TSC13, NOP1, YDL009C, RPT2, PTC1, MCD1, NTH1, YRB1, RAD57,
YDR015C, RPS11A, LYS14, ARO3, EHD3, EMC10, UBC5, MAK21, LCB2, RRG1, OCA6, DOA4, IPT1, SNF11, PPH3, PET100, AFR1, SLU7, VTC5, YDR094W, MSH6, ARP10, APC4, MRX16, YDR133C,
VPS61, NUM1, CTH1, HOM2, TRM82, RSM24, CSN9, SCC2, CCT6, YDR193W, CAB5, VPS64, EBS1, MSS4, AHA1, GTB1, HTB1, PCF11, LYS4, FMN1, MRPL7, PEX5, MNN10, TRS23, VHS1,
YDR248C, YDR250C, YAP6, DIN7, HEL2, CCC2, GLO2, RNH202, PHM6, DPP1, MGP12, NSE3, YDR290W, HRQ1, ATP5, RSC3, SUM1, HIM1, SWA2, DAD4, UTP4, YCG1, YSP2, UBX5, MSN5,
YDR340W, YDR355C, CDC40, ESF1, PHO92, ARH1, ARO10, EFT2, IAT4, SPT3, RPT3, RPB7, ADE8, SIZ1, RRP17, RPL12B, CAD1, TIF35, CYM1, NPL3, PPZ2, GPI19, APT2, ECM11, TSA2,
YDR455C, TOM1, SPP41, RMT2, RPL27B, PHO8, KRE2, VPS52, IZH1, RSM28, ITR1, SPG3, YDR514C, SLF1, PAD1, YEL075W-A, DSF1, SIT1, PRB1, RPL12A, AFG1, RML2, IES6, YEF1, UTR2,
UTR5, MTC7, BUD16, RIP1, GEA2, URA3, MMS21, EAF5, PMP2, NPP2, YEA6, MNN1, SEC3, YER010C, BUD25, BIM1, SPC25, ISC1, GCD11, CHO1, SMB1, CHZ1, FIR1, YER034W, PHM8,
KRE29, YEN1, MXR1, ACA1, CAJ1, ISD11, TPA1, HOM3, RPL34A, THO1, VHR2, ICL1, MOT2, ARG56, YOS1, AIM9, TRP2, TSC11, AIM11, SHC1, YER097W, RTT105, NUP157, RPL23B, SHO1,
AVT6, DSE1, LCP5, VFA1, YER135C, YER137C, EMP65, MAG1, DDI1, YER152C, PET122, GCG1, BCK2, ADK2, BRR2, DMC1, YFL064C, DDI3, AAD16, AGP3, RGD2, SEC53, OTU1, ACT1, RPO41,
EPL1, PAU5, YFL015C, YFL012W-A, WWM1, CDC4, SEC4, YPI1, RPN11, UBP6, DCV1, HIS2, ECO1, MET10, RPL29, PHO4, YFR035C, IRC5, RMD8, PRE4, RET2, IRC7, YPS5, VEL1, MNT2,
ZRT1, FZF1, RTG2, ZIP2, GUS1, DOC1, YGL239C, CSE1, HAP2, ADE57, SEC15, SAP4, MTC3, EDC1, YPT32, MIG2, CHC1, POX1, YGL204C, EMP24, GCN1, RPS26A, YGL185C, MND1, MPT5,
YGL176C, HUR1, YGL165C, SUT1, ARI1, AMS1, PEX14, NUT1, INO80, TIP20, HUL5, YGL140C, YGL138C, RPL1B, SNT2, MET13, MON1, NAB2, GPG1, PRP43, NSA1, YGL109W, YGL108C, YGK1, TOS8,
NUP145, YGL088W, YGL081W, KXD1, HNM1, RPL7A, YGL074C, AFT1, RPB9, ALG2, SDS23, YGL052W, RIM8, RNA15, HEM2, OCH1, SCW11, CWH41, ALK1, ATE1, ERG4, MPO1, CDH1, ERP6, ERG26,
CUL3, ECT1, MSB2, EAT1, YGR025W, POP6, GSC2, TIM21, RPL26B, ACB1, YGR039W, YGR045C, TAM41, UFD1, MUP1, ADE6, GID10, ENV11, PEX8, PAC10, YGR079W, PIL1, VAS1, PCP1, NOP7,
CLB1, SPT6, YGR117C, PPT1, YGR127W, YGR130C, CAF130, LSB1, YGR137W, VPS62, BTN2, SKN1, ENP2, NAT2, YGR151C, RSR1, RTS3, PUS6, ATF2, YGR182C, FYV8, MVB12, TRX2, YGR210C, ZPR1,
SLI1, GPI1, CCH1, SMI1, BNS1, PHO81, YGR237C, NOP19, GCN5, PUP2, ENO1, RAD2, YGR265W, YGR266W, CWC22, PXR1, YOR1, ERV29, BIO2, MAL11, YGR293C, PAU12, YRF1-3, ARN2, ARN1,
VMR1, ECM29, RIM101, YHL026C, RIM4, PRS3, YHL008C, STE20, SHU1, MRP4, LEU5, STP2, TDA3, RPL27A, VPS29, ARD1, YSC84, YSC83, YHR020W, MAS2, DAP2, ERC1, DOG1, DDE1, INM1,
YHK8, CIC1, YHR054C, VMA22, PAN5, SSF1, PCL5, ERG7, NMD2, IRE1, LRP1, MSR1, TRA1, ERP5, COX23, TOM71, ANS1, FUR1, ARP1, ARO9, SPS100, RPL42B, RPC10, SKG6, PEX28,
RTT107, LAM1, MPC2, NMD3, CTR2, FMO1, STB5, SVP26, GND1, PFS1, CTF8, MDM31, RIX1, MNL1, CRG1, YHR212C, YHR214W-A, PHO12, IMD2, YHR219W, YIL177C, PAU14, YIL174W, YIL168W, YIL165C,
SMU2, BNR1, COA1, UBP7, GUT2, RPL40A, ATG32, REV7, VHS2, SIM1, QDR1, PRM5, SEC24, SHQ1, YIL102C, XBP1, SGA1, UTP25, ICE2, AIM19, SDS3, SER33, SPO22, HOP1, PCI8,
RPS24B, RNR3, YRB2, ARC15, YIL055C, YIL054W, GPP1, NEO1, SYG1, AGE2, PKP1, APQ12, YIL032C, YIL028W, RPL2B, NAS2, YIA6, SGN1, SEC11, INA22, DAL1, DAL7, DAL3, LYS1, HYR1,
YPS6, PAU15, PAU1, IMA4, IMA5, HXT8, YJL213W, OPT1, PEX2, RCY1, MBB1, RPL39, MNN5, RPL17B, SWI3, YJL175W, SET2, HSP150, FAR1, VPS35, INO1, DAS1, RPA34, YAK1, RPS21B,
LCB3, URA2, YJL127W-A, NIT2, LSM1, ALB1, YJL120W, CCT7, UTP10, YJL107C, IME2, YJL015C, CCT3, AVT1, MPP10, POL31, SPC1, YJR015W, YJR018W, CDC8, RPA12, ARP3, YAE1, OPI3, TMH11,
EMC2, FIP1, RPL43B, YJR096W, YUH1, SOD1, ADO1, CPA2, STE24, ENT3, STR2, HIR3, YJR142W, YJR146W, YJR149W, AAD10, COS5, YKL225W, DOA1, ADD66, MNN4, PTK1, YKT6, DPH2, MTR2,
ZRT3, TPO5, SNU114, EBP2, SRP102, YKL147C, AVT3, RPC25, LTV1, CTK1, YKL136W, RMA1, YKL131W, YPK1, DGR2, VPH2, PRR1, YKL115C, KTI12, HAP4, SLD2, SEG2, UTP11, MTC2, YJU2,
BUD2, YKL091C, CYT2, SRX1, MDH1, HOT13, VMA5, OSI1, YNK1, YKL063C, DEF1, YKL053W, PTM1, YKL030W, GPX1, PAN3, SPT23, CCE1, FOX2, YKR018C, RPC37, YKR032W, KAE1, GAP1, SHB17,
UIP5, PLN1, HFL1, DYN1, RPS21A, GLG1, BET3, YKR073C, TRZ1, HBS1, MLP1, PCK1, UBP11, GEX2, YLL066C, MMP1, YLL056C, YLL054C, VPS13, PRP19, RIX7, RRT7, FRA1, POM33, PUF3,
PSR1, SFI1, YLR001C, NOC3, SSL1, RLP24, MEU1, RSC58, YLR036C, PAU23, RPS0B, MLO50, IES3, OSW2, FRS1, RPL22A, BUD28, SND2, SPC3, PET309, RGR1, RFU1, EMP46, EMP70, SMC4,
ALT1, GIS3, IOC2, KIN2, CCW12, YLR111W, TML25, SRN2, DCN1, DIP2, ZRT2, NHA1, RRN5, PUT1, PCD1, YLR152C, ACS2, YLR156W, ASP3-2, YLR161W, MAS1, SHH4, SEC10, UPS2, TFS1,
SAM1, SKG3, UPS1, NCW2, COQ9, HMX1, HRD3, SEC13, CLB4, CRR1, CCC1, RSA3, UTP13, IFH1, BNA5, YLR232W, EST1, THI7, VPS34, IRC20, YEF3, SYM1, LCB5, VPS63, YPT6,
SEC22, YCS4, YLR279W, ECI1, NNT1, YLR297W, YHC1, ECM38, HRI1, MET17, ACO1, CDC25, CDC3, SFH1, PEX30, RPS25B, YLR334C, GAS2, LUG1, RSC2, ADE13, YLR363W-A, GRX8, YLR365W, ARC18,
ELO3, SMC6, VAC14, RPS29A, ATP10, CST9, AFG2, DUS3, YLR415C, ECM30, RPS1A, SIR3, ECM7, FPR4, HMG2, GAB1, YML133C, YML131W, ERO1, COX14, MSC1, NDI1, NGL3, YML116W-A, BUL2,
TSL1, UTP14, RPM2, UFO1, ALO1, YML084W, YML083C, YML082W, TDA9, CPR3, WAR1, OGG1, YML047W-A, RPS18B, APT1, PSP2, ERV25, YML009W-B, YML009C-A, ERG6, VRL1, MVP1, CLU1, STB4, ARP9,
IMP2, ARA2, ARG80, YMR052C-A, STB2, AAC1, SAM37, ARG7, UBX4, ABF2, SDD2, PDL32, VBA1, YTA12, YMR090W, NPL6, SNZ1, SRT1, PGM2, MED11, YMR119W-A, NCW1, PKR1, DLT1, SAS2,
JLP2, YMR141C, NDE1, NUP53, YMR173W-A, SIP18, ECM5, MMT1, HSC82, RPL36A, YMR196W, VTI1, RAD14, ERG2, TOM40, MGL2, CEF1, GAS3, GUA1, TRS130, BCH1, COA6, RKR1, GTO3, HOR7,
GFD1, COX7, YMR262W, PPA2, DSK2, PRM15, AEP2, PRC1, NIP1, UPA2, ELP6, YMR316C-B, YMR317W, ADH6, YNL338W, AAD14, MDJ2, LEM3, ABH1, HXT14, EMW1, ZIM17, CLA4, MON2, RIM21,
ERG24, PRM1, BNI1, YIF1, ATX1, GIS2, TEX1, MRPL17, RPA49, SLA2, ATG2, ZWF1, LAP3, JJJ1, ATG4, POP1, RAP1, SPS19, NNR1, YNL198C, WHI3, YNL195C, YNL194C, YNL193W, DUG3,
YNL190W, KAR1, SWT21, MRPL22, SKO1, RPL42A, CUZ1, RPC31, PGA2, MEP2, TOM22, CPT1, RPC19, DBP2, CYB5, NOP15, YNL095C, SAL1, SWS2, RPL9B, GCD10, YNL058C, POR1, VAC7, COX5A,
SLM2, YNL043C, BOP3, SIW14, KTR5, SSN8, ARK1, YNL019C, DOM34, ATG3, YNR014W, RCF2, MRPL50, MPP6, SEC12, SOL1, ZRG17, COQ2, TRM112, FPK1, POP2, NOG2, FRE4, YNR068C, MAN2,
COS10, YOL166C, BDS1, ENB1, YOL153C, PSF3, NOP8, ARG8, PFK27, YOL134C, GAS4, TRM13, HRP1, MCH4, MSN1, PAP2, IZH4, COQ3, TRM10, ATG34, REX4, SDH5, ARG1, GSH2, NTG2,
PRE6, YOL036W, SIL1, LAG2, IFM1, PHO80, YSP3, DNL4, YOR008W-B, HSP10, SFM1, AHC1, STI1, CKB2, GLO4, ETT1, VHS3, NOB1, LPL1, SLD7, CYT1, VAM10, SKI7, TGL5, OST3,
ARF3, RPS7A, NUP1, RAS1, OST2, PIN2, LEU9, CEX1, AZF1, TRS33, RPT5, RTC5, GCY1, UBP2, ORT1, YOR131C, IDH2, ATG40, PDR5, DDP1, RPS28A, YRM1, HEM15, LAS17, GSP2,
YOR186W, MSB1, SPR1, ULS1, THI72, TOA1, BFR1, GEP3, RPB8, HER1, RPL33B, PUS7, ENV9, TMA16, RPT4, RBL2, YOR268C, FSF1, HEM4, MPD1, YOR289W, RPS10A, RRS1, YOR302W, ISW2,
BIL1, NOP58, SPS4, SFG1, COT1, LDB19, FRT1, KRE5, YOR342C, PUT4, MNE1, MSC6, YOR364W, AMF1, FRE5, YOR385W, PHR1, HSP33, YOR392W, ERR1, PAU21, PAU22, SAM3, PLC1, BBP1,
YPL245W, CIN2, YPL238C, RVB2, SSO1, CET1, ALG5, FLC1, RPL1A, PCL8, LEA1, RPL7B, YPL197C, RSA1, GUP2, MF(ALPHA)1, YPL185W, MRN1, RTT10, CUP9, TRE1, SET6, CDC60, YPL150W, PXA1,
FRK1, YPL136W, RPL5, SPO19, TBF1, RNY1, MRP51, IDI1, YPL113C, CAR1, GDE1, ELP4, PNG1, SEC62, SSU1, ELP3, SEC16, RPL21B, GPI2, MUK1, YPL068C, CWC27, ALD6, GRX5, DIG1,
VPS16, SRL4, SVL3, PHO85, MET12, CTF19, SWI1, HST2, CIP1, MRPS16, RET3, RQC2, NCR1, LSP1, AIM45, HAL1, SUT2, RLF2, ATP20, ATH1, APL4, NTO1, HTS1, ARP7, PUF2,
YPR050C, MAK3, UBA3, ISA2, HOS1, NOT5, YPR078C, MRL1, YPR084W, YPR089W, SYT1, TMH18, MRPL51, PRE2, ISR1, RPN7, GLD1, PIS1, YPR123C, YLH47, SCD6, YPR130C, NAT3, SPN1, TOM5,
LOA1, NOC4, ASN1, NCE102, YPR150W, MAY24, NCA2, CUR1, ORC4, TIF3, HDA3, SEC23, DPM1, ATG13, SKI3, RPC82, HPA2, OPT2, YPR195C, SGE1, YPR202W, Q0032, AI2, AI3, AI5_ALPHA,
BI4, OLI1, VAR1, Q0142, Q0144, SCEI, Q0255, Q0297, CNE1, YAL056C-A, GPB2, RBG1, FUN12, YAL034C-B, FUN19, GIP4, MYO4, LDS1, MDM10, FUN14, NUP60, SEN34, DFP1, SWH1, YAR053W,
YBL107W-A, PKC1, RTG3, SFT2, BNA4, YBL081W, PET112, ATG8, YBL077W, YBL065W, PRX1, YBL062W, YEL1, IAI11, PTH2, SEC17, MOH1, RRT1, FUI1, ERD2, URA7, MRPL16, APL3, YBL036C, POL12,
YBL029C-A, LSM2, NCL1, PEP1, FMT1, ALK2, HIR1, UTP20, HTA2, HTB2, RER2, COQ1, HHF1, HHT1, YBR012C, YBR013C, MNN2, GAL10, GAL1, CHS3, SCO2, YBR027C, CDS1, RKM3, YBR032W,
PDX3, FIG1, CST26, QDR3, TCM62, ZTA1, FMP23, RPS11B, YBR051W, YBR053C, PRP6, MRX18, ORC2, YBR062C, CNM1, YBR064W, ECM2, HSP26, RDH54, RPG1, TEC1, MIS1, RPL19A, AAC3, ARP4,
SCP160, YJL067W, MRPL8, AIM22, YJL043W, LOH1, MAD2, YER160C, YER137C-A, YGR027W-B, YGR038C-B, YGR109W-B, YIL171W, YIL080W, YIL082W-A, YJR027W, LYS21, YLR035C-A, YML039W, YMR045C, YOR142W-A, YOR343W-B, YOR343W-A, YPR137C-A, YPR158C-C,
YBR012W-A, YBR012W-B, YDR261W-A, YLR410W-B, YMR046C, YMR051C, YIL082W

Microarray analysis - wt vs TF mutant (indirect evidence; Salin 2008, PMID 18627600). Strain BY4742. Condition: YPD. Genes positively regulated (129):
MUD1, IRA1, TOS1, SSE2, SLX1, ROT2, AGP1, CPR1, NBP2, SDH4, CBS2, ADK1, YDR239C, EXG2, MTH1, PIB1, YFT2, STE14, YDR415C, GMC1, SMT3, HPA3, HYP2, HEM14, MRX1,
MET6, FLO8, SWI4, SPI1, RTF1, SOH1, GUP1, RPS23A, TPO2, YGR153W, RPS0A, PET54, RPL8A, APM2, LAG1, RRF1, CUP1-2, YHR078W, DSE2, MRPL6, AXL2, TPM2, YKE4, SNL1, TRK1,
MPS3, CYR1, SAC1, EMC3, SDH3, YPS1, YLR125W, PEP3, YLR159W, RPL37A, NDL1, COQ11, EST2, FKS1, RPS22B, COX8, ATP18, COG8, RPS1B, SPC2, SRC1, OST6, MRPL39, PLB1, YMR013W-A,
CSM3, YKU80, MID1, MPA43, CNM67, SRV2, SWM2, NRM1, ARC35, YNR048W, BSC6, SHR5, YPQ1, AVO1, NBA1, GAS5, PFA4, RTS1, BUB3, SHE4, ECM3, SMP3, PET123, LIP5, RFC1,
MCP1, MET7, DGA1, HRK1, VPH1, YOR318C, MYO2, MIP1, VMA4, REV3, ODC1, DPC25, SSE1, ATP4, VPS28, ELC1, SRO7, MSF1, BRR1, YPR148C, TPO3, BET2, EFB1, SWD1, YBL083C,
SHE1, SLA1, PDR3, ECM15

Microarray analysis - wt vs TF mutant (indirect evidence; Salin 2008, PMID 18627600). Strain BY4742. Condition: YPD+1mM selenite 40 min. Genes positively regulated (133):
MUD1, IRA1, TOS1, SSE2, SLX1, PRP5, RRT2, AGP1, SGF29, TPI1, SAC6, CPR1, SDH4, CBS2, ADK1, IVY1, YDR239C, MTH1, PIB1, YFT2, RPP2B, YDR415C, SYF1, SMT3, HYP2,
MRX1, MET6, FLO8, SWI4, SAK1, SPI1, RPH1, RTF1, SEC27, SOH1, ARC1, GUP1, DBP3, SWC4, TPO2, ADE3, RPS0A, RPL8A, APM2, LAG1, RRF1, CUP1-2, YHR078W, DSE2, SUC2,
AXL2, TMA108, FKH1, DAL81, MPS3, CYR1, FAS1, SDH3, FBA1, TIF1, ARP6, YPS1, PDC5, YLR159W, MAP1, COQ11, EST2, SGD1, FKS1, COX8, PML39, ATP18, CFF1, COG8, SRC1,
YML6, PLB1, YMR013W-A, MRPL3, MSN2, YET2, RSN1, RPL18B, SRV2, MKT1, NRM1, ZNG1, ARC35, SHR5, AVO1, THP1, NBA1, YOL057W, RPS15, GAS5, RTS1, BUB3, SHE4, ECM3, RIO1,
GET4, MCP1, MET7, DGA1, HRK1, VPH1, SNU66, MYO2, MIP1, VMA4, PRT1, PBI1, SRP72, HRR25, ODC1, RDS2, DPC25, SSE1, MOT1, ATP4, VPS28, SRO7, MSF1, BRR1, AXL1,
YPR148C, TPO3, BET2, EFB1, PIN4, MCM2, ECM15, TDH1

Microarray analysis - wt vs TF mutant (indirect evidence; Salin 2008, PMID 18627600). Strain BY4742. Condition: YPD+1mM selenite 60 min. Genes positively regulated (199):
MUD1, IRA1, TOS1, SSE2, SLX1, PRP5, RRT2, AGP1, MPH2, UGX2, ATG20, PHO2, TRP1, VPS54, MIX14, VMS1, FMP16, YDR109C, TMA64, SAC6, CPR1, CWC15, SDH4, CBS2, ADK1,
IVY1, CHL4, MTH1, PIB1, YFT2, RPP2B, YDR415C, YDR491C, SMT3, GRH1, API2, HHY1, HYP2, MET6, FLO8, SWI4, FTR1, SPI1, RPH1, YFL040W, SMC1, PTR3, RTF1, VAM7, SEC27,
SOH1, SLD3, GUP1, SWC4, YGR018C, RPS23A, TPO2, YPP1, ADE3, RPL8A, APM2, LAG1, CUP1-2, YHR078W, DSE2, MRPL6, YHR180W, AXL2, TPM2, TMA108, CKA1, YKE4, DAL81, ELO1, CPS1,
QCR8, MTC1, GZF3, MRPL49, CYR1, TES1, TOR1, MOG1, JHD2, SAC1, RCN1, SDH3, FBA1, LPX2, ELM1, VPS24, DID4, RSC4, IRS4, DID2, RHO4, FPS1, ARP6, YPS1, PDC5,
PEP3, YLR159W, YLR171W, MAP1, NDL1, COQ11, UBC12, EST2, FKS1, FBP1, COX8, SEI1, RPL6B, PML39, ATP18, CFF1, COG8, SRC1, YML6, PLB1, MRPL3, MSN2, YET2, YMR084W, GAT2,
CIN4, DNF3, ALD3, RGM1, ADD37, MRPS17, ERG12, ZRC1, RSN1, SCS7, RPL18B, MID1, CNM67, INN1, MKT1, CRZ1, PET8, SWM2, NRM1, ARC35, BSC6, MED7, AVO1, THP1, NBA1,
RIB2, YOL057W, RPS15, GAS5, RTS1, BUB3, SHE4, ECM3, RIO1, SYC1, MCP1, DGA1, YOR263C, VPH1, SNU66, YOR318C, MIP1, VMA4, PBI1, SRP72, HRR25, DDC1, REV3, ODC1, RDS2,
DPC25, SSE1, ATP4, RGL1, VPS28, YPR012W, SRO7, MSF1, THI22, YPR148C, TPO3, GEM1, EFB1, PIN4, SHE1, ECM15, UBP14, ECM8, JEM1, PSF2, DLS1, NUP82, BNA3, TDH1

Microarray analysis - wt vs TF mutant (indirect evidence; Salin 2008, PMID 18627600). Strain BY4742. Condition: YPD+1mM selenite 80 min. Genes positively regulated (86):
MUD1, TOS1, SSE2, ROT2, AGP1, TUP1, TPI1, CBS2, IVY1, YFT2, SYF1, GRH1, MET6, FTR1, SPI1, RPH1, SMC1, RTF1, SEC27, SOH1, SWC4, TPO2, ADE3, PET54, APM2,
LAG1, YHR078W, DSE2, AXL2, TPM2, TMA108, CKA1, SDH3, FBA1, YPS1, PDC5, YLR159W, MAP1, COQ11, FKS1, NAB6, ATP18, CFF1, PIF1, YML6, PLB1, CTF18, YMR084W, YNL162W-A, SRV2,
NRM1, ARC35, MED7, NBA1, YOL057W, RPS15, GAS5, SIN3, RTS1, SHE4, ECM3, RIO1, PET123, GET4, RFC1, DGA1, HRK1, VPH1, MYO2, VMA4, SRP72, HRR25, ODC1, SSE1, ATP4,
VPS28, SRO7, MSF1, GRS2, YPR148C, TPO3, GEM1, PIN4, ECM15, TDH1, TAR1

Microarray analysis - wt vs TF mutant (indirect evidence; Salin 2008, PMID 18627600). Strain BY4742. Condition: YPD. Genes negatively regulated (153):
TFC1, RIB7, YSY6, PRP5, RRT2, SGF29, NPP1, RIM1, TUP1, OCA4, OST4, RPL41B, TPI1, CWC15, CHL4, FCF1, TFC6, RPP2B, YHP1, PAC11, GRH1, GIM4, TMN3, SAK1, FTR1,
SPT15, RPH1, GRX4, THI5, SMC1, IOC3, KIP3, VAM7, SPT16, NUP49, SUA5, SEC27, CDC20, SLD3, ARC1, DBP3, RAD6, EFM5, SWC4, ASN2, MTR3, SKI6, YPP1, ADE3, PHB2,
PEX21, SDA1, OPI1, RPS20, TIM10, SET1, EGD2, SUC2, MCM10, TMA108, FKH1, RPL34B, NOT3, CKA1, DAL81, FAS1, RPS27A, FBA1, TOA2, TIF1, MRPL20, ARP6, PDC5, MAP1, PIG1,
SMD2, DBP9, SGD1, RPL26A, MDM30, CSR1, YLR419W, RPL6B, NAB6, VPS9, GIM5, CFF1, PIF1, IMD4, PRP39, YML6, UNG1, MRPL3, MSN2, YMR046W-A, CTF18, MGR3, DPI35, RPL18B, YNL162W-A,
MKT1, ZNG1, BRE5, FRE7, MED7, RPL25, RIB2, YOL057W, RPS15, SIN3, VPS21, RPO31, RIO1, VPS17, SYC1, DED1, RPB10, MGE1, NAT5, GCD1, SNU66, HSH49, ALA1, PRT1, FRE3,
PBI1, YAR1, SRP72, HRR25, DDC1, RDS2, MOT1, TIF5, GRS2, RPC40, MRI1, AXL1, SMX3, GEM1, RPL32, CMC2, YBL055C, PIN4, MCM2, MUM2, UBP14, TRM7, TDH1, TAR1, YNL054W-A,
YDR210W-B, YDR261W-B, YFL002W-B

Microarray analysis - wt vs TF mutant (indirect evidence; Salin 2008, PMID 18627600). Strain BY4742. Condition: YPD+1mM selenite 40 min. Genes negatively regulated (144):
TFC1, RIB7, YSY6, ROT2, NPP1, RIM1, TUP1, OCA4, OST4, RPL41B, NBP2, CWC15, UME6, CHL4, EXG2, FCF1, TFC6, STE14, YHP1, GMC1, GRH1, FIT1, HPA3, GIM4, HEM14,
TMN3, FTR1, SPT15, GRX4, THI5, SMC1, IOC3, KIP3, SPT16, NUP49, SUA5, CDC20, SLD3, RAD6, EFM5, RPS23A, ASN2, YGR153W, MTR3, SKI6, YPP1, PET54, PHB2, PEX21, SDA1,
OPI1, RPS20, TIM10, SET1, MRPL6, EGD2, TPM2, RPL34B, NOT3, CKA1, YKE4, SNL1, EMC3, RPS27A, TOA2, RHO4, MRPL20, YLR112W, PEP3, RPL37A, PIG1, SMD2, DBP9, RPL26A, RPS22B,
MDM30, CSR1, YLR419W, RPL6B, NAB6, VPS9, GIM5, RPS1B, PIF1, IMD4, SPC2, PRP39, OST6, MRPL39, YMR046W-A, CSM3, CTF18, DPI35, MID1, YNL162W-A, YNR048W, BRE5, FRE7, BSC6, MED7,
RPL25, YPQ1, RIB2, SIN3, PFA4, VPS21, RPO31, VPS17, SMP3, PET123, LIP5, DED1, RPB10, RFC1, MGE1, NAT5, GCD1, YOR318C, ALA1, FRE3, YAR1, ELC1, TIF5, GRS2, RPC40,
MRI1, SMX3, GEM1, YAL037W, SWD1, RPL32, YBL083C, YBL055C, SHE1, SLA1, PDR3, MUM2, UBP14, TRM7, TAR1, YNL054W-A, YDR210W-B, YDR261W-B, YFL002W-B

Microarray analysis - wt vs TF mutant (indirect evidence; Salin 2008, PMID 18627600). Strain BY4742. Condition: YPD+1mM selenite 60 min. Genes negatively regulated (226):
TFC1, RIB7, YSY6, YBR209W, ROT2, SGF29, NPP1, RIM1, TUP1, YCR087W, OCA4, SOR2, OST4, GCS1, DTD1, CCT4, RPL41B, SUB2, NAT1, PRM7, ENA5, RPC11, TPI1, ARO1, NBP2,
UME6, YDR239C, EXG2, YDR269C, FCF1, TFC6, STE14, SYF1, YHP1, PAC11, GMC1, FIT1, HPA3, SDD1, GIM4, HEM14, MRX1, YER084W, TMN3, SAK1, SPT15, GRX4, THI5, STE2, IOC3,
HFM1, KIP3, SPT16, NUP49, SUA5, CDC20, ARC1, DBP3, RAD6, EFM5, ASN2, YGR153W, MTR3, SKI6, RPS0A, PET54, PHB2, PEX21, SDA1, YGR259C, YGR291C, OPI1, RPS20, TIM10, RRF1,
SET1, EGD2, SOA1, SUC2, MCM10, FKH1, RPL34B, NOT3, SNL1, TRK1, RPE1, MPS3, TMA22, MDE1, OSM1, ILM1, HOM6, YJR162C, EMC3, YKL202W, FAS1, RPS27A, TOA2, GCN3, YKR045C,
TIF1, RPF2, DAD2, MRPL20, ATG10, YLR041W, XYL2, YLR112W, YLR125W, RPL37A, PIG1, SMD2, DBP9, SGD1, RPL26A, RPS22B, MDM30, CSR1, YLR419W, NAB6, VPS9, RAD10, GIM5, RPS1B, PIF1,
IMD4, SPC2, AIM32, PRM6, PRP39, UNG1, OST6, MRPL39, YMR013W-A, SPO20, YMR046W-A, CSM3, CTF18, YKU80, MGR3, DPI35, SSO2, TRI1, DFG5, SAP30, ATM1, MPA43, YNL179C, YNL162W-A, LSM7,
SRV2, OCA1, APJ1, ZNG1, YNR042W, YNR048W, BRE5, PUL3, FRE7, RPL25, SHR5, YPQ1, SIN3, PFA4, YOR050C, VPS21, RPO31, VPS17, SMP3, PET123, GET4, LIP5, DED1, RPB10, RFC1,
MGE1, MET7, NAT5, GCD1, HRK1, HSH49, MYO2, ALA1, PRT1, FRE3, ERR2, YPL251W, YAR1, IPL1, PRM3, MOT1, YPL062W, ELC1, YPL035C, IRC16, TIF5, BRR1, YPR076W, GRS2, RPC40,
MRI1, AXL1, BET2, SMX3, AI5_BETA, YAL037W, SWD1, YAR047C, RPL32, YBL083C, CMC2, YBL055C, MCM2, SLA1, PDR3, MUM2, TSC3, TRM7, TRL1, BET4, YKR104W, TAR1, YNL054W-A, YDR210W-B, YDR261W-B,
YFL002W-B

Microarray analysis - wt vs TF mutant (indirect evidence; Salin 2008, PMID 18627600). Strain BY4742. Condition: YPD+1mM selenite 80 min. Genes negatively regulated (121):
IRA1, RIB7, SLX1, RRT2, NPP1, RIM1, OST4, RPL41B, NBP2, UME6, ADK1, EXG2, PIB1, TFC6, RPP2B, STE14, YDR415C, SMT3, HPA3, HYP2, GIM4, TMN3, SAK1, SPT15, GRX4,
THI5, IOC3, KIP3, SPT16, NUP49, SUA5, CDC20, ARC1, GUP1, RAD6, EFM5, RPS23A, ASN2, MTR3, SKI6, YPP1, RPS0A, PHB2, PEX21, RPL8A, OPI1, RPS20, TIM10, CUP1-2, SET1,
EGD2, SUC2, FKH1, RPL34B, NOT3, SNL1, MPS3, EMC3, RPS27A, TOA2, TIF1, RPL37A, PIG1, SGD1, RPL26A, RPS22B, MDM30, RPL6B, GIM5, RPS1B, IMD4, SPC2, PRP39, SRC1, OST6,
MRPL39, YMR013W-A, YMR046W-A, CSM3, DPI35, RPL18B, MID1, BRE5, FRE7, BSC6, RPL25, YPQ1, PFA4, BUB3, VPS21, RPO31, VPS17, SMP3, DED1, RPB10, MGE1, NAT5, GCD1, ALA1, PRT1,
FRE3, YAR1, ELC1, TIF5, BRR1, RPC40, MRI1, AXL1, BET2, SMX3, EFB1, SWD1, RPL32, YBL083C, SLA1, PDR3, UBP14, YNL054W-A, YDR210W-B, YDR261W-B, YFL002W-B

Microarray analysis - WT vs TF Deletion (indirect evidence; Reimand 2010, PMID 20385592). Strain BY4741; S288C; R1158. Condition: Standard YPD conditions Dataset ewxtracted from The Longhorn Array Database (LAD). Transcription factor gene deletion. Genes positively regulated (236):
YBR089W, OPY1, TYR1, NPL4, UMP1, YBR174C, SWD3, SWC5, ISW1, TRS20, TSC10, PHO89, PRD1, PEX34, KAR4, FUS1, PGS1, AHC2, TRX3, GGC1, AIR2, GLT1, RPN5, YDL144C, PCL2,
CDC48, RRP42, GET3, RPN6, RPT2, SNQ2, DAD1, VBA4, RRP45, PHM6, DXO1, RPT3, RPN9, HEH2, MFA1, YEL068C, RAD23, FMP52, PRE1, RPN3, SMB1, MXR1, FCY2, FCY21, VHR2,
VTC1, PUP3, DSE1, MAG1, YFL068W, RGD2, OTU1, GYP8, STE2, YFL006W, VTC2, YPI1, RPN11, SAD1, YFR006W, UBP6, CDC14, SAP155, DUG1, PRE4, RPN12, YGK1, PYC1, RPT6, AGA2,
PDR1, ERG4, SCL1, LEU1, IMO32, TIM21, UFD1, MUP1, YGR079W, YGR117C, COG2, PRE9, TOS2, PHB2, PUP2, UPA1, YRF1-3, MUP3, GPA1, ERG11, RPN1, PUT2, HXT1, NSG1, SPL2,
RPN10, PHO12, QDR2, PRM5, RPN2, SSM4, BAR1, YAP5, PRE3, MNS1, BAT2, UBA1, YKT6, FAT3, AVT3, RPT1, OAC1, SBA1, YKL111C, PHD1, YKL033W-A, PUT3, YKR018C, SPC34, PTR2,
MMP1, RTT109, AFB1, YLR041W, MLO50, ERG3, RFU1, YLR076C, ACO1, DIC1, YLR349W, REH1, BER1, INA1, MAG2, RPS1A, SST2, YML131W, PGA3, PHO84, ZDS2, PRE8, GSF2, RAD52, GLO1,
MIX17, PLB2, MSN2, CCS1, FET3, UBX4, UTP15, MUB1, SAS2, TAF9, DSK2, AEP2, PRE5, YRF1-6, ZWF1, DUG3, YNL170W, YNL165W, CUZ1, YNL150W, PGA2, YNL146W, RHO2, YNL089C, NIS1,
SLM2, LAP2, IDH1, DBP6, AGA1, BRE5, ENB1, HXT11, FRE7, GRE2, YOL150C, MDM20, PRE6, SGT2, AUS1, WHI2, UFE1, RGS2, STE4, MCT1, WTM2, RPT4, GCD1, RPN8, MCH5,
SLY41, COT1, GNT1, MYO2, GDS1, SNX3, PRE10, SCP1, GDH1, CIN2, RKM1, CUP9, TFB2, PEX25, ELP4, SSU1, ALD6, SVL3, VTC3, IRC15, SWI1, YME1, SMK1, PHO11, MIX23,
SHP1, FUI1, PRE7, FUS3, YBR012C, TIP1, TAT1, TEC1, YIL080W, HXT12, AAP1

Microarray analysis - WT vs TF Deletion (indirect evidence; Reimand 2010, PMID 20385592). Strain BY4741; S288C; R1158. Condition: Standard YPD conditions Dataset ewxtracted from The Longhorn Array Database (LAD). Transcription factor gene deletion. Genes negatively regulated (140):
PHO3, CMD1, BMT2, ARA1, SSE2, SDS24, GLK1, ATG22, DFP3, HSP30, YDL241W, GYP7, YDL124W, STP4, YDL011C, ATP16, MRH1, PST1, SED1, HSP42, SUP35, YDR222W, SUR2, EDC2, KRE29,
COM2, YER158C, HSP12, ROG3, ZRT1, YGL188C, TOS3, ECT1, STF2, FMP48, YGR127W, TPO2, YGR139W, GPC1, RTA1, LSC2, MGA1, RIE1, GCN5, YHL026C, CUP1-1, CUP1-2, RTC3, CSS1, COX5B,
BCY1, NRE1, YIR043C, YJL163C, HSP150, CIS3, ROQ1, RNR2, YJL017W, RSF2, URA1, MCR1, CTK1, OSI1, YKL070W, MSN4, SFK1, YKR012C, RIX7, HSP104, POM33, KNS1, COX19, NRS1, YLR169W,
TAG1, YLR252W, YLR296W, YLR297W, ORM2, YLR374C, STP3, PUN1, YLR415C, URA4, ERO1, MSC1, NDI1, HMG1, YMR007W, PLB1, MSS1, EIS1, RCH1, ARG7, AVO2, YMR084W, YMR103C, YPK2, PGM2,
GAT2, LDO16, YMR181C, RGM1, GAD1, SAP30, YMR315W, PPN2, YGP1, YNL115C, YNL046W, EFM6, SOL1, YNR066C, HPF1, RIB4, MDH2, SMF1, INO4, PHM7, PLB3, ROD1, PEP12, CYT1, YOR111W,
HRK1, YOR268C, MPD1, YOR338W, USV1, FLC1, YDC1, CIP1, LSP1, SSA1, UGA2, YRO2, IML2, PRY1, UBX6

Proteomics - wt vs TF mutant (indirect evidence; Kruegel 2011, PMID 21931558). Strain S288c. Condition: YPD medium; mid-log phase. Genes positively regulated (188):
VPS15, CYC8, GRS1, MAK5, APD1, TYR1, YBP1, PYC2, ARO4, SHM1, CIT2, ABP1, SEC31, NOP14, COP1, NUP84, RPN6, RPL13A, NAT1, NTH1, RPL4B, REG1, PST2, MRH1, RPS13,
PAA1, SED1, SAC6, DOP1, RTN1, LYS4, SEC26, MET32, CPR5, ESF1, SXM1, VPS3, SMT3, GEA2, AFG3, ARB1, TPA1, GET2, GLO3, COX15, COG3, AGX1, HSP12, HIS2, RAI1,
GUS1, NIF3, YPT32, NAB2, YBP2, RPL30, YGR054W, PDC6, VAS1, UTP8, NAT2, CRH1, XKS1, PFK1, BGL2, LAG1, ERG11, RPN1, QNS1, NMD2, TRA1, EPT1, ARO9, CDC23, OM45,
MET18, SLM1, SYG1, VPS35, INO1, UTP10, URB2, LIA1, CPA2, STE24, EAP1, EBP2, APL2, GFA1, RRP14, YET1, ATP7, MET14, RSC4, PRY2, YPT52, UTH1, MTD1, TGL4, SRP40,
MLP1, MHT1, RPL8B, PDC1, RPL10, IOC2, ACS2, HSP60, YPT6, STT4, SGD1, RPP0, ELO3, STE23, CCW14, VPS33, SKI2, MSC1, AMD1, PSP2, YPT7, MVP1, RNA14, ABF2, YKU80,
SWP1, YMR196W, ORA1, RRP5, TRM732, TPS3, LIP1, SEC21, ADE12, RAP1, RPS3, BNI5, YGP1, YCK2, DCP2, EOS1, RPL16B, CIT1, YNR021W, ALG12, DBP6, BRE5, MDM20, PSH1, TLG2,
SHE4, NUP1, INP53, ORT1, GSP2, BFR1, NOC2, RPL33B, DGA1, TFB6, SRP68, HSP82, NEW1, BMS1, CBP3, OYE3, RPL5, BRO1, MOT1, PDR12, PMA2, IRC15, YME1, NOC4, GPH1,
GIP4, ERP1, ECM21, PRX1, NCL1, UTP20, CDS1, FAT1, MIS1, ARG3, IML2, MPM1, TDH1

Proteomics - wt vs TF mutant (indirect evidence; Kruegel 2011, PMID 21931558). Strain S288c. Condition: YPD medium; mid-log phase. Genes negatively regulated (310):
IRA1, ARA1, SDS24, APE3, SPB1, PDI1, SRO9, CWH43, NPP1, THR4, CTR86, CPR4, PAT1, CDC39, HBT1, DHH1, RPN5, CDC53, UBX3, PSA1, PBP4, SLC1, DBP10, OSH2, NOP1,
SNQ2, SES1, VPS54, ARO3, PST1, LCB2, TPS2, SSS1, ARX1, VBA4, KIN1, ARO1, TAF12, ENT5, CPR1, HOM2, SEC7, SUP35, SCC2, CCT6, NUP42, AHA1, HSP78, DPL1, RQC1,
MSN5, HXT3, SVF1, UBA2, RPN9, PPZ2, UTP6, KRE2, RIB3, LCD1, PCM1, ERG28, CAJ1, HMF1, THO1, ILV1, TRP2, SCS2, YCK3, GDI1, EMP47, SEC53, YPT1, MDJ1, NIC96,
AIP5, SAP155, CSE1, SPT16, CHC1, KEX1, GCN1, STR3, XRN1, ITC1, RPL28, ALG2, TIF4632, HEM2, PNC1, TRP5, LEU1, PMA1, GCD2, MDR1, VSB1, RPL24B, NSR1, TYS1, HSV2,
APL6, YGR266W, SLH1, ECM29, GPA1, ARG4, YHR020W, DAP2, PUT2, SSZ1, KSP1, GGA2, FMO1, GND1, KOG1, RIX1, SEC24, MOB1, AVT7, YRB2, MMF1, MET30, CBR1, DAL81, HYR1,
ELO1, CIS3, CCT7, CCT3, VTC4, TDH2, ILV3, RAV1, POL32, ANB1, PTK2, TOR1, OPI3, SOD1, ADO1, PMT4, SAC1, SNU114, PIR1, AVT3, PGM1, SBA1, RAD27, APE1, MDH1,
YNK1, NUP120, UGP1, MAE1, UFD4, PLN1, GLG1, NUP133, JLP1, YBT1, PRP19, GPI13, BPT1, DNM1, FRE8, FRS1, KIN2, CFT2, CKI1, PEP3, CBF5, NOP56, CCC1, MAP1, CQD2,
YLR257W, DBP9, CTS1, SEC72, YHC1, ACO1, PEX30, CHS5, NUP2, TAL1, ILV5, VAC14, UTP21, VIP1, CRN1, CNA1, SEC39, PHO84, TCB3, DAK1, POB3, GSF2, PRP39, TSA1, SUB1,
ERB1, PDS5, PGM2, ASC1, RPL13B, DDR48, RPL36A, TOM40, BCH1, YHM2, GAD1, NGL2, ATM1, SCW10, GAS1, KRI1, PIK1, SIP3, CRS1, LAP3, SIN4, PDR16, WHI3, MDG1, THO2,
FPR1, CPT1, TOM70, LAT1, SUN4, NOP2, ARP5, IDH1, ACC1, ARE2, EGO4, ZPS1, CTR9, CDC33, WRS1, MSH2, BRX1, GAS5, RCL1, YSP3, RTS1, HSP10, RPL3, UFE1, OST3,
OST2, IDH2, SMP3, PDR5, DDP1, ABP140, SNF2, ISW2, NOP58, SNC2, KRE5, ATF1, RPL36B, FAS2, SAR1, SRP72, HRR25, BEM4, PEP4, TAF14, TBF1, HHO1, RNY1, SEC16, SVL3,
MET12, VTC3, RRP12, AGC1, YOP1, TIF5, SUA7, COG4, PIS1, ASN1, NCA2, RHO1, SKI3, CNE1, PTA1, CCR4, CYS3, RFA1, SWH1, RPL32, TEL1, ILS1, PIN4, COR1, STU1,
PEP1, ACH1, SLA1, ATP3, RPG1, IST2, TRL1, EXO70, TIM54, KAR2
